FOXI3 (Homo sapiens): relations recorded in Comparative Toxicogenomics Database

FOXI3 is affected by Arsenic [PMID 25304211]; N(alpha)-methyl-L-tryptophan [PMID 31054353]; benzo[a]pyrene [PMID 27901495]; ethylparaben [PMID 37690743]; triclosan [PMID 30510588].